MNXR167592: very-long-chain enoyl-CoA reductase

Reaction: (2E)-triacontenoyl-CoA + H(+) + NADPH = triacontanoyl-CoA + NADP(+)
Mass and charge balanced.
Compounds:
- (2E)-triacontenoyl-CoA (MNXM145962; chebi:76385), C51H88N7O17P3S, charge -4, SMILES CCCCCCCCCCCCCCCCCCCCCCCCCCC/C=C/C(=O)SCCNC(=O)CCNC(=O)[C@H](O)C(C)(C)COP(=O)([O-])OP(=O)([O-])OC[C@H]1O[C@@H](N2C=NC3=C2N=CN=C3N)[C@H](O)[C@@H]1OP(=O)([O-])[O-]
- H(+) (MNXM1; mnx:PROTON), H, charge 1, SMILES [H+]
- NADPH (MNXM738702; chebi:57783), C21H26N7O17P3, charge -4, SMILES NC(=O)C1=CN([C@@H]2O[C@H](COP(=O)([O-])OP(=O)([O-])OC[C@H]3O[C@@H](N4C=NC5=C4N=CN=C5N)[C@H](OP(=O)([O-])[O-])[C@@H]3O)[C@@H](O)[C@H]2O)C=CC1
- triacontanoyl-CoA (MNXM146237; chebi:76386), C51H90N7O17P3S, charge -4, SMILES CCCCCCCCCCCCCCCCCCCCCCCCCCCCCC(=O)SCCNC(=O)CCNC(=O)[C@H](O)C(C)(C)COP(=O)([O-])OP(=O)([O-])OC[C@H]1O[C@@H](N2C=NC3=C2N=CN=C3N)[C@H](O)[C@@H]1OP(=O)([O-])[O-]
- NADP(+) (MNXM5; chebi:58349), C21H25N7O17P3, charge -3, SMILES NC(=O)C1=CC=C[N+]([C@@H]2O[C@H](COP(=O)([O-])OP(=O)([O-])OC[C@H]3O[C@@H](N4C=NC5=C4N=CN=C5N)[C@H](OP(=O)([O-])[O-])[C@@H]3O)[C@@H](O)[C@H]2O)=C1
EC numbers: 1.3.1.93 (very-long-chain enoyl-CoA reductase)

The same reaction in each source database:
- MetaCyc RXN-20339: triacontanoyl-CoA + NADP+ <= trans-triaconta-2-enoyl-CoA + NADPH + H+
- Rhea 39239: (2E)-triacontenoyl-CoA + NADPH + H(+) = triacontanoyl-CoA + NADP(+)
